HSPA5 (Homo sapiens): relations recorded in Comparative Toxicogenomics Database
Pathway Commons computed the links between genes from records about chemicals. Many just mean that two genes share a chemical or a treatment in the cited papers.

HSPA5 changes the state of APOB [PMID 15618547]; APP [PMID 17405930, 25720493]; BID [PMID 23041229, 25720493]; CASP12 [PMID 16204082, 33241020]; CASP3 [PMID 20138251, 20593179, 23041229, 25720493, 27234046]; CASP7 [PMID 16204082]; CASP9 [PMID 23041229, 25720493]; EIF2A [PMID 16204082]; EIF2AK3 [PMID 16204082]; ERBB2 [PMID 18655187, 25720493]; HSP90AA1 [PMID 18655187, 25720493]; PARP1 [PMID 16204082, 25246272, 25720493, 27234046]; PTK2 [PMID 20138251, 25720493]; TGFB1 [PMID 33241020].
HSPA5 controls expression of ACTA2 [PMID 33241020]; APOB [PMID 15618547]; CASP3 [PMID 19017364]; CASP7 [PMID 19017364]; CDK1 [PMID 16205645]; CDK2 [PMID 16205645]; CDKN1A [PMID 16205645]; DDIT3 [PMID 16204082, 33241020]; HSP90B1 [PMID 16204082]; MAPK8 [PMID 19017364]; MAPK9 [PMID 19017364]; MMP9.
HSPA5 has its expression controlled by ATF6 [PMID 14973138, 27358234, 31022492]; ATG7 [PMID 20593179]; CAT [PMID 25341683]; EIF2AK3 [PMID 27358234]; EIF2S1 [PMID 28986289]; ERGIC3 [PMID 27588471]; ESR1 [PMID 19269315]; FBXO6 [PMID 25374377]; FGF2 [PMID 37664457]; IGF1R [PMID 23094148]; INS; KRAS [PMID 27222248]; LEP [PMID 36907275]; MGAT5 [PMID 17031849]; MIR384 [PMID 26864693]; MIR590 [PMID 33677747]; MT2A [PMID 24680926]; MYC [PMID 18641367]; NAT10 [PMID 35877022]; NUS1 [PMID 33812996]; PRKAA2; SIRT7 [PMID 24210820]; SREBF2 [PMID 33677747]; TGFB1 [PMID 30165855, 35961541, 38282657]; TRAP1 [PMID 33465424].
HSPA5 has its expression controlled by TRPV1 [PMID 17332266]; TXN [PMID 24140863, 32203791]; UBE2I [PMID 33677747]; XBP1 [PMID 31022492].
HSPA5 has its state changed by ALDH2 [PMID 18232660, 25263579]; APP [PMID 17964426, 18232660]; ATOX1 [PMID 14534351, 15359738, 32278528]; ATP7A [PMID 11350187, 14534351, 14985339, 15359738, 15467011, 15923132 and 6 more]; ATP7B [PMID 14534351, 15359738, 16549536, 24368744, 24522273, 32278528]; BGN [PMID 18232660, 35234341]; CLDN3 [PMID 14534351, 15359738, 23053666]; CLDN4 [PMID 14534351, 15359738, 23053666]; CP [PMID 12572680, 18232660]; CYP1A1 [PMID 15720144]; CYP1B1 [PMID 15720144, 15958554]; EIF2AK3 [PMID 18787411]; FADD [PMID 18787411]; FLOT1 [PMID 22669515, 25895662]; FLOT2 [PMID 22669515, 25895662]; MTHFR [PMID 14534351, 15359738, 24583748]; OGA; OTUB1 [PMID 18232660, 35234341]; SCO1 [PMID 14534351, 15359738, 21563821]; SCO2 [PMID 14534351, 15359738, 21563821, 23345593]; SELENBP1 [PMID 14534351, 15359738, 23720494]; SLC10A1 [PMID 27129696, 32209977]; SLC31A1 [PMID 14534351, 15359738, 25594011, 32278528]; SLC31A2 [PMID 14534351, 15359738, 24522273]; SLC7A11 [PMID 18232660, 35234341].
HSPA5 has its state changed by SMIM1 [PMID 14534351, 15359738, 23720494]; TRPV6 [PMID 18773883, 21146870].
HSPA5 is affected by (+)-Tetrandrine [PMID 26822499]; (-)-gambogic acid [PMID 24291039]; (R,S)-Scoulerine [PMID 32590070]; (S)-colchicine [PMID 27358234]; (Z)-3-butylidenephthalide [PMID 23770345]; 1-methyl-4-phenyl-1,2,3,6-tetrahydropyridine; 1-nitropyrene [PMID 19460413]; 15-acetyldeoxynivalenol [PMID 20682335]; 17beta-estradiol [PMID 19269315, 23094148, 24349563, 30165855]; 17beta-hydroxy-17-methylestra-4,9,11-trien-3-one [PMID 17152098, 17220478, 17440980]; 17beta-hydroxy-5alpha-androstan-3-one [PMID 29581250]; 2,2',4,4'-Tetrabromodiphenyl ether [PMID 19095052, 22543052, 25614096, 30530147]; 2,3,7,8-tetrachlorodibenzodioxine [PMID 16039398, 32109520, 33956508, 37318321]; 2,4-dichlorophenol [PMID 25160872, 27853103]; 2,4-dinitrotoluene [PMID 11409192]; 2-deoxy-D-glucose [PMID 8818631, 20593179, 31022492]; 2-hydroxylinoleic acid [PMID 32397857]; 2-tert-butylhydroquinone [PMID 25341683]; 20-hydroxyecdysone [PMID 29126784]; 3,3'-diindolylmethane [PMID 25794856]; 3-acetyldeoxynivalenol [PMID 20682335]; 3-methyladenine [PMID 28245985, 32569804]; 4,4'-diisothiocyano-trans-stilbene-2,2'-disulfonic acid [PMID 29421517]; 4,4'-sulfonyldiphenol [PMID 34186270]; 4-hydroxy-TEMPO [PMID 21145922].
HSPA5 is affected by 4-hydroxynon-2-enal; 4-hydroxyphenyl retinamide [PMID 17353921, 20546536]; 4-phenylbutyric acid [PMID 20165829, 23743301, 25295624, 27470132, 27484784, 27816613 and 18 more]; 5-(N,N-hexamethylene)amiloride [PMID 19302589]; 5-chloro-7-iodoquinolin-8-ol [PMID 36396104]; 5-fluorouracil [PMID 29879413, 32535746]; 8-Br-cAMP [PMID 22079614]; ATP [PMID 24149798]; Alisol B [PMID 20197400]; Aloe emodin [PMID 22210228]; Ammothamnine [PMID 33241020]; Arsenic [PMID 19818359]; Arsenic Trioxide [PMID 11678611, 19695276, 21145380, 21533816, 22959511, 23883479 and 10 more]; BAPTA [PMID 28181380]; Bardoxolone methyl [PMID 35724838, 36587836]; Bisphenol B [PMID 34186270]; Butylparaben [PMID 29319206]; CGP 52608 [PMID 28238834]; CH-223191 [PMID 36646296]; Calcimycin [PMID 8818631, 12147617, 14610226, 18799549, 19139269, 19428936 and 2 more]; Carbon [PMID 31268311]; Chitosamine [PMID 15618547, 16380481, 19383982, 20165829, 22020377, 30602124 and 1 more]; Copper [PMID 15836927, 20971185, 22692975, 36030842]; D-mannopyranose [PMID 20593179]; D-penicillamine [PMID 19722195, 22843330].
HSPA5 is affected by DDT [PMID 15710169, 29477483]; Delta(9)-tetrahydrocannabinol [PMID 16039398, 16616335, 18163980, 31054322, 31680560]; Dienochlor [PMID 16884889]; Dithiothreitol [PMID 15710169, 17332266, 17416481, 21692457, 23123503, 25321315 and 2 more]; FR900359 [PMID 37730182]; Fusarenone X [PMID 20682335]; Galactose [PMID 23036742, 34673010]; Glucogallin [PMID 25451566]; Glucosamine [PMID 15618547, 16380481, 19383982, 20165829, 22020377, 30602124 and 1 more]; Glucose [PMID 8818631, 12147617, 16380481, 21337367, 25451566, 30076216 and 3 more]; L-BMAA [PMID 27748814, 28085149, 31341250]; L-ascorbic acid [PMID 17353921, 19197388]; LY294002 [PMID 19428936]; Manganese [PMID 21477646]; N(alpha)-methyl-L-tryptophan [PMID 31054353]; N-acetyl-L-cysteine [PMID 19722195, 21145380, 21911445, 24157283, 24802810, 25341683 and 13 more]; N-benzyloxycarbonyl-L-leucyl-L-leucyl-L-leucinal [PMID 19139269, 21692457]; N-methyl-4-phenylpyridinium [PMID 24140863, 24675778, 25073091, 28082123]; Nicotine [PMID 24201001]; Nivalenol [PMID 20682335]; Nodularin [PMID 27061667]; Nonidet P-40 [PMID 26552463]; Norbinaltorphimine [PMID 27323860]; Resveratrol [PMID 17914584, 18089832, 20198347, 20717957, 23557933, 24149798 and 5 more]; Riluzole [PMID 30280407].
HSPA5 is affected by Rosiglitazone [PMID 15525695, 20816668]; S-butyl-DL-homocysteine (S,R)-sulfoximine [PMID 25341683]; SB 203580 [PMID 17341418, 34560123]; SR 144528 [PMID 31054322]; Salinomycin [PMID 35914560]; Silver [PMID 22245057]; T-2 toxin [PMID 29454614, 31170431, 34673134]; Trolox [PMID 23743301]; U-73122 [PMID 33421459]; U0126 [PMID 17341418]; Zinc deficiency [PMID 18593933]; acetylsalicylic acid [PMID 14976132]; aconitic acid [PMID 38282657]; acrolein [PMID 18951912, 29414845, 34813903]; actinomycin D [PMID 34560123]; aflatoxin B1 [PMID 19770486, 27153756]; all-trans-retinal [PMID 25331497]; all-trans-retinoic acid [PMID 17031849, 19960509, 20488242, 22498432, 23724009, 33167477]; allopurinol [PMID 32535746]; alpha phellandrene [PMID 25075043]; amiodarone [PMID 25295624, 34259586, 36586010]; amosite asbestos [PMID 23885834]; anthra[1,9-cd]pyrazol-6(2H)-one [PMID 17341418]; antimycin A [PMID 33512557]; aristolochic acid A [PMID 22445861, 33212167].
HSPA5 is affected by arsenite(3-) [PMID 22959463, 25547999, 26677073, 32443253]; atazanavir sulfate [PMID 32152650]; atrazine [PMID 11678611, 22378314]; aucubin [PMID 35961541]; beauvericin [PMID 31100301]; benomyl [PMID 27784618]; benzene [PMID 12183065]; benzo[a]pyrene [PMID 19770486, 21632981, 21715664, 24356939, 26001963, 26238291]; benzo[a]pyrene diol epoxide I [PMID 35297523]; beta-cyclodextrin [PMID 33677747]; beta-naphthoflavone [PMID 19737606]; bifenthrin [PMID 16271832, 33901951]; bilirubin IXalpha [PMID 20196124, 27578021]; bisphenol A [PMID 12233820, 12732195, 16713995, 19269315, 20170705, 20807545 and 20 more]; bisphenol F [PMID 34186270]; boric acid [PMID 25425213, 27587023]; bortezomib [PMID 15141013, 15509775, 16024631, 16357177, 18723477, 20110775 and 4 more]; brefeldin A [PMID 12147617, 18723477, 19428936, 20493918, 20626587, 27358234 and 3 more]; bromoacetate [PMID 19753638]; bufalin [PMID 27444971]; bupropion [PMID 21354251]; butyric acid [PMID 26784903]; cadmium atom [PMID 16020198, 16759985, 20600546, 21694771, 26135744, 33040242 and 6 more]; cadmium dichloride [PMID 9559875, 15081267, 16759985, 17464326, 18086661, 18560533 and 16 more]; cadmium sulfate [PMID 12064557].
HSPA5 is affected by calcitriol [PMID 35914560]; cannabidiol [PMID 28025562, 31699976, 33244087]; cantharidin [PMID 27113412, 35398186]; capsaicin [PMID 19139269, 19331147, 19699254, 21859781]; carbaryl [PMID 11226373, 27829164]; casticin [PMID 27862857]; celastrol [PMID 17010675]; celecoxib [PMID 21567098]; chenodeoxycholic acid [PMID 32152650]; chloroacetaldehyde [PMID 25596134]; chlorobenzene [PMID 12183065]; chloropicrin [PMID 22516760]; chlorpyrifos [PMID 25424538, 27993609]; choline [PMID 17616785]; chromium(6+) [PMID 30416085]; chrysazin [PMID 21126053]; cidofovir anhydrous [PMID 25596134]; cisplatin [PMID 11099651, 16357177, 19561079, 21151649, 23603837, 25596134 and 5 more]; cocaine [PMID 15009677, 23644055]; copper(II) sulfate [PMID 19549813]; curcumin [PMID 18200517, 27996348, 29723631, 36640941]; cyanocob(III)alamin [PMID 37263574]; cycloheximide [PMID 26784903, 31276663, 34560123]; cyclophosphamide [PMID 24356939]; cyclosporin A [PMID 15494209, 19159671, 20106945, 20136702, 21163907, 21632981 and 11 more].
HSPA5 is affected by cylindrospermopsin [PMID 24921660]; cypermethrin [PMID 25424538]; dantrolene [PMID 23743301]; demethoxycurcumin [PMID 26264395]; deoxycholic acid [PMID 32152650]; deoxynivalenol [PMID 10652249, 20682335, 24356939, 35307453]; diallyl trisulfide [PMID 19550292]; diazinon [PMID 24356939]; diclofenac [PMID 25014874, 27313093]; dicoumarol [PMID 19460413]; dihydrocapsaicin [PMID 19139269]; dioxygen [PMID 20593179, 25596134]; disodium selenite [PMID 28161410]; diuron [PMID 21551480, 35967413]; dopamine [PMID 24675778]; doxorubicin [PMID 16298333, 17680992, 29385562, 29803840, 30261314]; endosulfan [PMID 16884889, 31464424]; enniatin [PMID 31100301]; enzyme inhibitor [PMID 23301498]; ethanol [PMID 24146112, 24224909, 27983966, 28119953, 29044621, 34116071]; ethylbenzene [PMID 12183065]; exendin-4 [PMID 30253173]; fangchinoline [PMID 28754437]; fisetin [PMID 28181380]; flavokawain B [PMID 30025493].
HSPA5 is affected by fluorescein 5-isothiocyanate; fluoride salt [PMID 20709135]; folic acid [PMID 28639913, 37263574]; formetanate [PMID 16271832]; fumonisin B1 [PMID 31891755]; furazolidone [PMID 27996348]; gedunin [PMID 17010675]; geldanamycin [PMID 14576064, 15141013]; gemcitabine [PMID 17039268]; ginsenoside Rg1 [PMID 30918470]; glycine [PMID 27064126]; glycochenodeoxycholic acid [PMID 32152650]; glycocholic acid [PMID 32152650]; glycodeoxycholic acid [PMID 32152650]; graphite [PMID 22157353]; hesperetin [PMID 37487865]; hexadecanoic acid [PMID 26655953, 30208301, 30547786, 30738135, 36030031]; homocysteine [PMID 19960509, 27064126]; hydrogen peroxide [PMID 20665602, 22269385, 22934841, 23885834]; hydroquinone [PMID 24053669, 36646296, 37148176]; ibuprofen [PMID 25596134]; imidacloprid [PMID 16884889]; indinavir [PMID 32535746]; indometacin [PMID 15131590, 17341418, 18799549, 32535746]; iprodione [PMID 16696176].
HSPA5 is affected by iron dichloride [PMID 35984750]; isoprenaline [PMID 24286936]; ivermectin [PMID 30738135, 32959892]; ketamine [PMID 36907275]; lactacystin [PMID 15618547]; lanthanum atom; lead nitrate [PMID 14971657, 20071421]; lead(0) [PMID 11032763]; lead(II) chloride [PMID 24419708]; licoricidin [PMID 37013980]; lipopolysaccharide [PMID 19675143, 22777745, 24149798, 28245985, 30918470, 33677747]; luteolin [PMID 32407927]; menadione [PMID 16920763, 19819344]; menaquinone [PMID 29432837]; metformin [PMID 36764371]; methamphetamine [PMID 19564919, 27323860, 28070110, 32203791, 33421459, 36914120]; methomyl [PMID 16271832]; methylparaben [PMID 31745603]; metyrapone [PMID 19819344]; mithramycin [PMID 26784903]; mono(2-ethylhexyl) phthalate [PMID 36005737]; morusin [PMID 29421517]; mycophenolic acid [PMID 24356939]; myriocin [PMID 31891755]; naloxone [PMID 26377394].
HSPA5 is affected by naltrexone [PMID 27323860]; nefazodone [PMID 32152650]; nelfinavir [PMID 19106637, 20594311, 21355074, 21762082]; nilotinib [PMID 23883479]; nitric oxide [PMID 19320461]; nonivamide [PMID 17332266]; ochratoxin A [PMID 19051279, 24356939, 28699257, 30559759, 33465424, 36058351 and 1 more]; oleanolic acid [PMID 33465424]; oleic acid [PMID 30547786]; orlistat [PMID 17283163]; ouabain [PMID 31436044]; oxycodone [PMID 26377394]; ozone [PMID 23033980]; p-Coumaric acid [PMID 29879413]; p-coumaric acid [PMID 29879413]; p-methoxyphenol [PMID 19269315]; paracetamol [PMID 29067470, 33387578]; paraquat [PMID 17935786, 18198484, 19735704, 20883675, 22245251, 22678742 and 4 more]; patulin [PMID 25577197]; perfluorobutyric acid [PMID 36251517]; perfluorooctane-1-sulfonic acid [PMID 32790152]; perfluorooctanoic acid [PMID 19162173, 21318169, 23427857, 26794494, 32578922, 32790152 and 3 more]; pirimicarb [PMID 16271832]; platycodin D [PMID 22784044]; plumbagin [PMID 31276663].
HSPA5 is affected by potassium dichromate [PMID 32569804]; potassium iodide [PMID 24231001]; psoralen [PMID 31364909]; pterostilbene [PMID 25341683]; pyrazinecarboxamide [PMID 28063906]; quercetin [PMID 14750173, 15221776, 19017364, 19428936, 21632981, 22431435 and 4 more]; retinoid [PMID 28886987]; ribonucleotide; rifampicin [PMID 24638036, 27470132, 32535746]; rimonabant [PMID 31054322]; rotenone [PMID 26864693, 27016191, 32189544, 33512557, 36586010]; rottlerin [PMID 22410117]; salubrinal [PMID 19735704, 28986289, 31022492, 34673134]; saquinavir [PMID 19147209]; silicon dioxide [PMID 22245057, 25895662]; silver molecular entity [PMID 29306025]; simvastatin [PMID 18664198, 19253821]; sirolimus [PMID 24356939]; sodium arsenite [PMID 15899475, 17451858, 21911445, 21925251, 29361514, 29459688 and 7 more]; sodium fluoride [PMID 21626649, 23707774, 24231001, 30633982, 35413380]; sorafenib [PMID 18787411]; sunitinib [PMID 31533062]; surfactin peptide [PMID 34850538]; tamoxifen [PMID 19812351, 20594311]; tanespimycin [PMID 16357177].
HSPA5 is affected by tebufenpyrad [PMID 33512557]; tert-butyl hydroperoxide [PMID 12766906]; thapsigargin [PMID 12147617, 12198651, 14610226, 15019097, 15131590, 16236328 and 48 more]; thiostrepton [PMID 22321511]; thymoquinone [PMID 29981725]; toluene [PMID 12183065]; transplatin [PMID 11099651]; tributylstannane [PMID 23743301, 27678064]; trichostatin A [PMID 24935251, 28542535]; triclocarban [PMID 30592132]; triclosan [PMID 34681664]; triphenyltin analog [PMID 31634547]; troglitazone [PMID 15525695, 19631733, 32535746]; tunicamycin [PMID 8818631, 12147617, 15019097, 15049342, 16357177, 16920763 and 52 more]; uranium atom [PMID 14971665]; ursodeoxycholic acid [PMID 24312631]; ursolic acid [PMID 24802810, 36587836]; usnic acid [PMID 22777745]; valproic acid [PMID 17292431, 23179753, 25979313, 27188386, 29154799]; vanillic acid [PMID 36764371]; vorinostat [PMID 18787411]; wortmannin [PMID 19428936]; xylene [PMID 12183065]; xylitol [PMID 32275922]; zinc pyrithione [PMID 21424779].
HSPA5 is affected by zoledronic acid [PMID 25596134, 35587103].
HSPA5 is in a complex with ATG5; CASP7; CASP8; CDH13; DNAJB11; DNAJC3; EIF2AK3; FAS; NDRG1; RORA; SEC61A1.